Regulon: NtrC regulon
Organism: Rhodoferax ferrireducens DSM 15236
Source: RegPrecise 3
Regulator type: Transcription factor
Regulation mode: activator (repressor)
Size: 11 genes in 3 operons
Method: comparative genomics reconstruction; positions are relative to the first gene's start codon
Biological process: Nitrogen assimilation
Effector: Phosphorylated NtrB, signal histidine kinase
Regulator family: Fis
Regulator locus tag: Rfer_2982
Regulog: NtrC - Comamonadaceae

Regulated operons:
Operon glnA-ntrZ-ntrB-ntrC
  Sites: GGCCCTGAATTGGTGCA at -236 (score 4.7); CGCACTTAATTGGTGCT at -184 (score 5.3)
  glnA (Rfer_2979): Glutamine synthetase type I (EC 6.3.1.2)
  ntrZ (Rfer_2980): Conserved hypothetical signal peptide protein
  ntrB (Rfer_2981): putative nitrogen regulation protein NR(II)
  ntrC (Rfer_2982): Nitrogen regulation protein NR(I), Fis family
Operon nrtA-nrtB-nrtC-nasD-nasE
  Site: TGCACAAAACTGGTGCC at -315 (score 5.1)
  nrtA (Rfer_2554): Nitrate ABC transporter, substrate-binding component
  nrtB (Rfer_2555): Nitrate ABC transporter, permease component
  nrtC (Rfer_2556): Nitrate ABC transporter, ATP-binding component
  nasD (Rfer_2557): Nitrite reductase, large subunit (EC 1.7.1.4)
  nasE (Rfer_2558): Nitrite reductase, small subunit (EC 1.7.1.4)
Operon glnK-amtB
  Site: TGCACCAAGTATGTGCG at -203 (score 5)
  glnK (Rfer_0472): Nitrogen regulatory protein P-II
  amtB (Rfer_0473): Ammonium transporter
